A mathematical model

Component contraction
  values: L_1 = -23 mm, L_2 = -14 mm, L_3 = 2 mm, L_4 = 19 mm, f_c = 0.49 newton, v_max = -141 mm per second, curv = 5.8, k_1 = 0.012 newton, k_2 = 0.317 per mm, F_1 = 4.1 newton, d_LSEC1 = 4.1 mm, k_sh = 3.3, L_m = 0.3 mm, F_im = 18.1 newton, tau = 0.006 second, delta_L_sec1 = 4.1 mm, delta_L_pec = 0.2 mm, k = 3.5 newton per mm, A = 1, L_mslack = 0.3 mm
  delta_L_sec = L_mtc - delta_L_pec - L_mslack
  f_sec = {F_1 / (exp(k_sh) - 1) * (exp(k_sh * delta_L_sec / delta_L_sec1) - 1) if delta_L_sec > 0 and delta_L_sec < delta_L_sec1; F_1 + k * (delta_L_sec - delta_L_sec1) if delta_L_sec <= delta_L_sec1}
  f_pec = {k_1 * (exp(k_2 * delta_L_pec) - 1) if delta_L_pec > 0; 0 if delta_L_pec <= 0}
  v_cc = 1 / f_v * (f_sec - f_pec) / (A * f_L * F_im)
  d(delta_L_pec)/dtime = v_cc
  f_v = (v_max - v_cc) / (v_max + v_cc * curv)
  f_L = {f_c / (L_2 - L_1) * (delta_L_pec - L_1) if delta_L_pec >= L_1 and delta_L_pec <= L_2; (1 - f_c) / (-L_2) * (delta_L_pec - L_2) if delta_L_pec > L_2 and delta_L_pec <= 0; 1 if delta_L_pec > 0 and delta_L_pec <= L_3; (-1) / (L_4 - L_3) * (delta_L_pec - L_3) if delta_L_pec > L_3 and delta_L_pec <= L_4}
  L_mtc = {0.29 if time <= 1; 0.22 if time > 1 and time < 5; otherwise 0.19}

This is Nonlinearities make a difference: comparison of two common Hill-type models with real muscle (CellML model, repository biosimulations/biosimulations-physiome).

Publication: PMID 18049823

This CellML model represents the [CC+SEC] model from the original published paper. Parameter values have been taken from table 2, SOL1 for the [CC+SEC] model. The CellML model runs in OpenCell to recreate the published results. The units have been checked and are consistent. The model will not run in COR due to the presence of differential algebraic equations - or "circular arguments".
ABSTRACT: Compared to complex structural Huxley-type models, Hill-type models phenomenologically describe muscle contraction using only few state variables. The Hill-type models dominate in the ever expanding field of musculoskeletal simulations for simplicity and low computational cost. Reasonable parameters are required to gain insight into mechanics of movement. The two most common Hill-type muscle models used contain three components. The series elastic component is connected in series to the contractile component. A parallel elastic component is either connected in parallel to both the contractile and the series elastic component (model [CC+SEC]), or is connected in parallel only with the contractile component (model [CC]). As soon as at least one of the components exhibits substantial nonlinearities, as, e.g., the contractile component by the ability to turn on and off, the two models are mechanically different. We tested which model ([CC+SEC] or [CC]) represents the cat soleus better. Ramp experiments consisting of an isometric and an isokinetic part were performed with an in situ cat soleus preparation using supramaximal nerve stimulation. Hill-type models containing force-length and force-velocity relationship, excitation-contraction coupling and series and parallel elastic force-elongation relations were fitted to the data. To test which model might represent the muscle better, the obtained parameters were compared with experimentally determined parameters. Determined in situations with negligible passive force, the force-velocity relation and the series elastic component relation are independent of the chosen model. In contrast to model [CC+SEC], these relations predicted by model [CC] were in accordance with experimental relations. In conclusion model [CC] seemed to better represent the cat soleus contraction dynamics and should be preferred in the nonlinear regression of muscle parameters and in musculoskeletal modeling.
The original paper is cited below:
Nonlinearities make a difference: comparison of two common Hill-type models with real muscle, Tobias Siebert, Christian Rode, Walter Herzog, Olaf Till and Reinhard Blickhan, 2008, Biological Cybernetics, 98, 133-143. PubMed ID: 18049823